Serine/threonine-protein kinase PAK 2 (gene PAK2, UniProt Q13177, HMDBP01457, locus 3q29); also called C-t-PAK2, Gamma-PAK, PAK-2, PAK-2p27, PAK-2p34, PAK65, S6/H4 kinase, p21-activated kinase 2, p27, p34, p58

Organism: Homo sapiens
EC: 2.7.11.1
Location: Lipid-anchor; Cytoplasm; perinuclear region; Membrane; PAK-2p34:Nucleus
General function: Involved in protein kinase activity
Specific function: The activated kinase acts on a variety of targets. Phosphorylates ribosomal protein S6, histone H4 and myelin basic protein. Full length PAK 2 stimulates cell survival and cell growth. The process is, at least in part, mediated by phosphorylation and inhibition of pro-apoptotic BAD. Caspase- activated PAK-2p34 is involved in cell death response, probably involving the JNK signaling pathway. Cleaved PAK-2p34 seems to have a higher activity than the CDC42-activated form
Domains: Pkinase (PF00069), PBD (PF00786)

Associated metabolites:
Guanosine triphosphate

Gene Ontology:
Function: protein kinase activity; protein serine/threonine kinase activity; nucleoside binding; purine nucleoside binding; kinase activity; transferase activity, transferring phosphorus-containing groups; adenyl nucleotide binding; transferase activity; adenyl ribonucleotide binding; atp binding; binding; catalytic activity
Process: metabolic process; phosphate metabolic process; phosphorylation; cellular metabolic process; protein amino acid phosphorylation; phosphorus metabolic process

References:
PMID 15489334, PMID 19608861, PMID 18669648, PMID 19690332, PMID 17081983, PMID 18088087, PMID 19413330, PMID 16964243, PMID 7744004, PMID 7556080, PMID 7673144, PMID 9171063, PMID 9786869, PMID 11070003, PMID 12853446, PMID 15471851, PMID 16374509, PMID 16617111, PMID 18716323